Organism: Streptococcus parasanguinis

Member: Glucosyltransferase 3, gene gtf3, UniProt B5A7L9, EC 2.4.1.-
  Function: Required for polymorphic O-glycosylation of the serine-rich repeat protein Fap1. Catalyzes the second step in glycosylation of the serine-rich repeat protein in this bacteria. Transfers glucose from UDP-glucose to the terminal GlcNAc moiety of 3-O-(N-acetyl-alpha-D-glucosaminyl)-L-seryl-[protein] which results from the first glycosylation step of Fap1; does not use other sugar nucleotides as substrates.
  Evidence for the pathway: experimental (PMID:20164186, PMID:25404702)
Member: UDP-N-acetylglucosamine--peptide N-acetylglucosaminyltransferase GtfA subunit, gene gtfA, UniProt A1C3L9, EC 2.4.1.-
  L-seryl-[protein] + UDP-N-acetyl-alpha-D-glucosamine = 3-O-[N-acetyl-alpha-D-glucosaminyl]-L-seryl-[protein] + UDP + H(+) [RHEA:59872]
  Location: Cytoplasm. Cell membrane; Peripheral membrane protein
  Function: Required for polymorphic O-glycosylation of serine-rich repeat protein Fap1. Catalyzes the first step in glycosylation by transferring N-acetylglucosamine from UDP-GlcNAc to serine residues in Fap1. Part of the accessory SecA2/SecY2 system specifically required to export Fap1, a serine-rich fimbrial adhesin encoded upstream in the same operon. The GtfA-GtfB (Gtf1-Gtf2 in this bacteria) complex adds GlcNAc from UDP-GlcNAc to Fap1, attaching the first sugar residue. Cannot use not UDP-Glc as substrate. This subunit has very low glycosyltransferase activity; the GtfB stabilizing protein enhances membrane association, protease resistance and glycosyltransferase activity.
  Evidence for the pathway: by sequence model
Member: UDP-N-acetylglucosamine--peptide N-acetylglucosaminyltransferase stabilizing protein GtfB, gene gtfB, UniProt A1C3M0
  Location: Cell membrane; Peripheral membrane protein
  Function: Required for the polymorphic O-glycosylation of the serine-rich repeat protein Fap1. A stabilizing protein that is part of the accessory SecA2/SecY2 system specifically required to export Fap1, a serine-rich fimbrial adhesin encoded upstream in the same operon. The GtfA-GtfB (Gtf1-Gtf2 in this bacteria) complex adds GlcNAc from UDP-GlcNAc to Fap1, attaching the first sugar residue. Cannot use not UDP-Glc as substrate. Stabilizes the glycosylation activity of GtfA, causing it to partially localize to the cellular membrane where it is more protease resistant.
  Evidence for the pathway: experimental (PMID:18083807, PMID:20971868, PMID:21862581)

Pathway: protein glycosylation (protein modification) in Streptococcus parasanguinis.
